MNXR195910: R05886

Reaction: Lochnerinine = (-)-tabersonine
Not balanced or not checked.

The same reaction in each source database:
- ModelSEED rxn04115 (R05886): Tabersonine = Lochnerinine
